Pathway figure: DOK2 Inhibits EGFR-Mutated Lung Adenocarcinoma
Paper: DOK2 Inhibits EGFR-Mutated Lung Adenocarcinoma. Alice H. Berger, et al. PLoS One. 2013;8(11):e79526. PMC3821857, F7
Text mining of the figure suggests these Homo sapiens genes: EGF, EGFR, RASA1, DOK2, KRAS

Caption: Left, physiological function of DOK2 in normal lung cells in regulation of the EGFR pathway. EGFR activation via ligand binding of EGF induces both KRAS activation (red arrow) and a negative feedback loop involving recruitment of DOK2 (black arrow) and RASA1. Right, pathogenic loss of DOK2 and deregulation of the EGFR signaling pathway. Loss of DOK2 (gray) results in decreased recruitment of RASA1 (blue), allowing enhanced downstream activation of KRAS following EGFR mutation and activation (yellow).
